BioModels MODEL1111240001: Huthmacher2010_HumanErythrocyte_MetabolicNetwork (part 4 of 4)

Publication: PMID 20807400

This model is from the article:
Antimalarial drug targets in Plasmodium falciparum predicted by st age-specific metabolic network analysis.
Huthmacher C, Hoppe A, Bulik S, Holzhütter HG. BMC Syst Biol. 2010 Aug 31;4:120. 20807400 ,
Abstract:
BACKGROUND:
Despite enormous efforts to combat malaria the disease still afflicts up to half a billion people each year of which more than one million die. Currently no appro ved vaccine is available and resistances to antimalarials are widely spread. Henc e, new antimalarial drugs are urgently needed. RESULTS:
Here, we present a computational analysis of the metabolism of Plasmodium falcipa rum, the deadliest malaria pathogen. We assembled a compartmentalized metabolic m odel and predicted life cycle stage specific metabolism with the help of a flux b alance approach that integrates gene expression data. Predicted metabolite exchan ges between parasite and host were found to be in good accordance with experiment al findings when the parasite's metabolic network was embedded into that of its h ost (erythrocyte). Knock-out simulations identified 307 indispensable metabolic r eactions within the parasite. 35 out of 57 experimentally demonstrated essential enzymes were recovered and another 16 enzymes, if additionally the assumption was made that nutrient uptake from the host cell is limited and all reactions cataly zed by the inhibited enzyme are blocked. This predicted set of putative drug targ ets, shown to be enriched with true targets by a factor of at least 2.75, was fur ther analyzed with respect to homology to human enzymes, functional similarity to therapeutic targets in other organisms and their predicted potency for prophylax is and disease treatment. CONCLUSIONS:
The results suggest that the set of essential enzymes predicted by our flux balan ce approach represents a promising starting point for further drug development.

276. R04206_c_host: 3-Phospho-D-erythronate [cytosol_host] <=> H2O [cytosol_host] + Phosphoenol-4-deoxy-3-tetrulosonate [cytosol_host]
277. R02697_c_host: H2O [cytosol_host] + NADP+ [cytosol_host] + 4-Hydroxyphenylacetaldehyde [cytosol_host] <=> H+ [cytosol_host] + NADPH [cytosol_host] + 4-Hydroxyphenylacetate [cytosol_host]
278. R01847_c_host: D-Sedoheptulose 7-phosphate [cytosol_host] + UTP [cytosol_host] <=> UDP [cytosol_host] + D-Sedoheptulose 1,7-bisphosphate [cytosol_host]
279. R08229_c_host: 5-FU [cytosol_host] + alpha-D-Ribose 1-phosphate [cytosol_host] <=> Orthophosphate [cytosol_host] + C16633_c_host [cytosol_host]
280. R00181_c_host: AMP [cytosol_host] + H2O [cytosol_host] <=> IMP [cytosol_host] + NH3 [cytosol_host]
281. T47: Potassium [blood] <=> Potassium [cytosol_host]
282. T50: Fe2+ [blood] <=> Fe2+ [cytosol_host]
283. T41: Uridine [blood] <=> Uridine [cytosol_host]
284. T5: D-Sorbitol [blood] <=> D-Sorbitol [cytosol_host]
285. R08236_c_host: 6-Mercaptopurin [cytosol_host] + S-Adenosyl-L-methionine [cytosol_host] <=> S-Adenosyl-L-homocysteine [cytosol_host] + C16614_c_host [cytosol_host]
286. R00203_c_host: NAD+ [cytosol_host] + H2O [cytosol_host] + Methylglyoxal [cytosol_host] <=> Pyruvate [cytosol_host] + H+ [cytosol_host] + NADH [cytosol_host]
287. R02326_c_host: dCDP [cytosol_host] + ATP [cytosol_host] <=> dCTP [cytosol_host] + ADP [cytosol_host]
288. R08240_c_host: NAD+ [cytosol_host] + H2O [cytosol_host] + 9-(5-Phospho-1-ribofuranosyl)-6-mercaptopurine [cytosol_host] <=> H+ [cytosol_host] + NADH [cytosol_host] + C16618_c_host [cytosol_host]
289. R01083_c_host: N6-(1,2-Dicarboxyethyl)-AMP [cytosol_host] <=> AMP [cytosol_host] + Fumarate [cytosol_host]
290. TB00001: Pyridoxal phosphate [cytosol_host] + Thiamin diphosphate [cytosol_host] + 5-Phospho-alpha-D-ribose 1-diphosphate [cytosol_host] + S-Adenosyl-L-methionine [cytosol_host] + NADPH [cytosol_host] + 2,3-Bisphospho-D-glycerate [cytosol_host] + ATP [cytosol_host] + Glutathione [cytosol_host] + NAD+ [cytosol_host] + FAD [cytosol_host] + active-glutathione-transferase [cytosol_host] + UDP-glucose [cytosol_host] + FMN [cytosol_host] <=> Biomass_c_host [cytosol_host]
291. T78: Linoleate [blood] <=> Linoleate [cytosol_host]
292. R04301_c_host: 4-(2-Aminoethyl)-1,2-benzenediol [cytosol_host] + S-Adenosyl-L-methionine [cytosol_host] <=> 3-Methoxytyramine [cytosol_host] + S-Adenosyl-L-homocysteine [cytosol_host]
293. R02695_c_host: NAD+ [cytosol_host] + H2O [cytosol_host] + 4-Hydroxyphenylacetaldehyde [cytosol_host] <=> H+ [cytosol_host] + NADH [cytosol_host] + 4-Hydroxyphenylacetate [cytosol_host]
294. R01735_c_host: NAD+ [cytosol_host] + (R)-Lactaldehyde [cytosol_host] + H2O [cytosol_host] <=> (R)-Lactate [cytosol_host] + H+ [cytosol_host] + NADH [cytosol_host]
295. R01082_c_host: (S)-Malate [cytosol_host] <=> H2O [cytosol_host] + Fumarate [cytosol_host]
296. R01518_c_host: 2-Phospho-D-glycerate [cytosol_host] <=> 3-Phospho-D-glycerate [cytosol_host]
297. R02865_c_host: D-Sorbitol [cytosol_host] + ATP [cytosol_host] <=> Sorbitol 6-phosphate [cytosol_host] + ADP [cytosol_host]
298. R06863_c_host: Thiamin diphosphate [cytosol_host] + D-Sedoheptulose 7-phosphate [cytosol_host] <=> alpha,beta-Dihydroxyethyl-TPP [cytosol_host] + D-Ribose 5-phosphate [cytosol_host]
299. R05238_c_host: H2O [cytosol_host] + cis-3-Chloroallyl aldehyde [cytosol_host] <=> cis-3-Chloroacrylic acid [cytosol_host] + 2 H+ [cytosol_host]
300. T54: H+ [blood] + Sodium [cytosol_host] <=> Sodium [blood] + H+ [cytosol_host]
301. R02984_c_host: dTDP-glucose [cytosol_host] <=> dTDP-galactose [cytosol_host]
302. R03222_c_host: 3 Oxygen [cytosol_host] + 2 Protoporphyrinogen IX [cytosol_host] <=> 6 H2O [cytosol_host] + 2 Protoporphyrin [cytosol_host]
303. R03304_c_host: 3,4-Dihydroxyphenylacetate [cytosol_host] + S-Adenosyl-L-methionine [cytosol_host] <=> S-Adenosyl-L-homocysteine [cytosol_host] + Homovanillate [cytosol_host]
304. R00185_c_host: Adenosine [cytosol_host] + ATP [cytosol_host] <=> AMP [cytosol_host] + ADP [cytosol_host]
305. R00770_c_host: ITP [cytosol_host] + D-Fructose 6-phosphate [cytosol_host] <=> D-Fructose 1,6-bisphosphate [cytosol_host] + IDP [cytosol_host]
306. R02171_c_host: H2O [cytosol_host] + Pyrimidine 5'-nucleotide [cytosol_host] <=> Pyrimidine [cytosol_host] + D-Ribose 5-phosphate [cytosol_host]
307. R02100_c_host: H2O [cytosol_host] + dUTP [cytosol_host] <=> Pyrophosphate [cytosol_host] + dUMP [cytosol_host]
308. R00703_c_host: NAD+ [cytosol_host] + (S)-Lactate [cytosol_host] <=> Pyruvate [cytosol_host] + H+ [cytosol_host] + NADH [cytosol_host]
309. R03361_c_host: 1-Phosphatidyl-D-myo-inositol [cytosol_host] + ATP [cytosol_host] <=> 1-Phosphatidyl-1D-myo-inositol 4-phosphate [cytosol_host] + ADP [cytosol_host]
310. R01061_c_host: Orthophosphate [cytosol_host] + NAD+ [cytosol_host] + (2R)-2-Hydroxy-3-(phosphonooxy)-propanal [cytosol_host] <=> 3-Phospho-D-glyceroyl phosphate [cytosol_host] + H+ [cytosol_host] + NADH [cytosol_host]
311. R02581_c_host: NADP+ [cytosol_host] + Prostaglandin F2alpha [cytosol_host] <=> H+ [cytosol_host] + NADPH [cytosol_host] + Prostaglandin E2 [cytosol_host]
312. R00572_c_host: CTP [cytosol_host] + Pyruvate [cytosol_host] <=> CDP [cytosol_host] + Phosphoenolpyruvate [cytosol_host]
313. R03915_c_host: Glutathione disulfide [cytosol_host] + Protein dithiol [cytosol_host] <=> Protein disulfide [cytosol_host] + 2 Glutathione [cytosol_host]
314. T36: Hypoxanthine [blood] <=> Hypoxanthine [cytosol_host]
315. R04452_c_host: 2-Acetyl-1-alkyl-sn-glycero-3-phosphocholine [cytosol_host] + H2O [cytosol_host] <=> 1-Organyl-2-lyso-sn-glycero-3-phosphocholine [cytosol_host] + Acetate [cytosol_host]
316. T39: Thymidine [blood] <=> Thymidine [cytosol_host]
317. R08255_c_host: C16641_c_host [cytosol_host] <=> SN-38 [cytosol_host]
318. R01239_c_host: Phenol [cytosol_host] + S-Adenosyl-L-methionine [cytosol_host] <=> S-Adenosyl-L-homocysteine [cytosol_host] + Anisole [cytosol_host]
319. R01710_c_host: Oxygen [cytosol_host] + Pyridoxamine [cytosol_host] + H2O [cytosol_host] <=> H2O2 [cytosol_host] + NH3 [cytosol_host] + Pyridoxal [cytosol_host]
320. R01911_c_host: Orthophosphate [cytosol_host] + Pyridoxine [cytosol_host] <=> H2O [cytosol_host] + Pyridoxine phosphate [cytosol_host]
321. R04065_c_host: NAD+ [cytosol_host] + H2O [cytosol_host] + Imidazole-4-acetaldehyde [cytosol_host] <=> Imidazole-4-acetate [cytosol_host] + H+ [cytosol_host] + NADH [cytosol_host]
322. R00756_c_host: D-Fructose 6-phosphate [cytosol_host] + ATP [cytosol_host] <=> D-Fructose 1,6-bisphosphate [cytosol_host] + ADP [cytosol_host]
323. R02549_c_host: NAD+ [cytosol_host] + H2O [cytosol_host] + 4-Aminobutanal [cytosol_host] <=> H+ [cytosol_host] + NADH [cytosol_host] + 4-Aminobutanoate [cytosol_host]
324. R08307_c_host: NAD+ [cytosol_host] + H2O [cytosol_host] + C16587_c_host [cytosol_host] <=> C16591_c_host [cytosol_host] + H+ [cytosol_host] + NADH [cytosol_host]
325. R01327_c_host: ITP [cytosol_host] + D-Mannose [cytosol_host] <=> D-Mannose 6-phosphate [cytosol_host] + IDP [cytosol_host]
326. R03621_c_host: Imidazole [cytosol_host] + Acetyl-CoA [cytosol_host] <=> CoA [cytosol_host] + N-Acetylimidazole [cytosol_host]
327. R00034_c_host: Cyclobutadipyrimidine [cytosol_host] <=> 2 Pyrimidine 5'-deoxynucleotide [cytosol_host]
328. R00734_c_host: 2-Oxoglutarate [cytosol_host] + L-Tyrosine [cytosol_host] <=> L-Glutamate [cytosol_host] + 3-(4-Hydroxyphenyl)pyruvate [cytosol_host]
329. R06366_c_host: NAD+ [cytosol_host] + H2O [cytosol_host] + Perillyl aldehyde [cytosol_host] <=> Perillic acid [cytosol_host] + H+ [cytosol_host] + NADH [cytosol_host]
330. R00767_c_host: CTP [cytosol_host] + D-Fructose 6-phosphate [cytosol_host] <=> CDP [cytosol_host] + D-Fructose 1,6-bisphosphate [cytosol_host]
331. R05706_c_host: Reduced FMN [cytosol_host] + NADP+ [cytosol_host] <=> FMN [cytosol_host] + H+ [cytosol_host] + NADPH [cytosol_host]
332. T12: L-Lysine [blood] <=> L-Lysine [cytosol_host]
333. R01986_c_host: H2O [cytosol_host] + NADP+ [cytosol_host] + 4-Aminobutanal [cytosol_host] <=> H+ [cytosol_host] + NADPH [cytosol_host] + 4-Aminobutanoate [cytosol_host]
334. R02531_c_host: NAD+ [cytosol_host] + Lactaldehyde [cytosol_host] <=> Methylglyoxal [cytosol_host] + H+ [cytosol_host] + NADH [cytosol_host]
335. R00765_c_host: H2O [cytosol_host] + D-Glucosamine 6-phosphate [cytosol_host] <=> NH3 [cytosol_host] + D-Fructose 6-phosphate [cytosol_host]
336. T37: Guanine [blood] <=> Guanine [cytosol_host]
337. T4: D-Ribose [blood] <=> D-Ribose [cytosol_host]
338. R02824_c_host: 2 Glutathione [cytosol_host] + Insulin [cytosol_host] <=> Insulin dithiol [cytosol_host] + Glutathione disulfide [cytosol_host]
339. R02240_c_host: 1,2-Diacyl-sn-glycerol [cytosol_host] + ATP [cytosol_host] <=> Phosphatidate [cytosol_host] + ADP [cytosol_host]
340. R03302_c_host: H2O [cytosol_host] + NADP+ [cytosol_host] + 3,4-Dihydroxyphenylacetaldehyde [cytosol_host] <=> 3,4-Dihydroxyphenylacetate [cytosol_host] + H+ [cytosol_host] + NADPH [cytosol_host]
341. R05237_c_host: H2O [cytosol_host] + 3-Chloroallyl aldehyde [cytosol_host] <=> trans-3-Chloroacrylic acid [cytosol_host] + 2 H+ [cytosol_host]
342. R02270_c_host: 2-Amino-3-oxoadipate [cytosol_host] <=> 5-Aminolevulinate [cytosol_host] + CO2 [cytosol_host]
343. R02331_c_host: dUDP [cytosol_host] + ATP [cytosol_host] <=> ADP [cytosol_host] + dUTP [cytosol_host]
344. R00317_c_host: H2O [cytosol_host] + Acetyl phosphate [cytosol_host] <=> Orthophosphate [cytosol_host] + Acetate [cytosol_host]
345. R00094_c_host: NAD+ [cytosol_host] + 2 Glutathione [cytosol_host] <=> Glutathione disulfide [cytosol_host] + H+ [cytosol_host] + NADH [cytosol_host]
346. T63: Glutathione disulfide [blood] <=> Glutathione disulfide [cytosol_host]
347. T51: Fe3+ [blood] <=> Fe3+ [cytosol_host]
348. R07361_c_host: 1-(beta-D-Ribofuranosyl)-1,4-dihydronicotinamide [cytosol_host] + Quinone [cytosol_host] <=> N-Ribosylnicotinamide [cytosol_host] + Hydroquinone [cytosol_host]
349. R06190_c_host: UDP-D-galactose [cytosol_host] + G00071_c_host [cytosol_host] <=> UDP [cytosol_host] + G00083_c_host [cytosol_host]
350. T29: Glycine [blood] <=> Glycine [cytosol_host]
351. R02623_c_host: Protein glutamate [cytosol_host] + S-Adenosyl-L-methionine [cytosol_host] <=> Protein glutamate methyl ester [cytosol_host] + S-Adenosyl-L-homocysteine [cytosol_host]
352. T18: L-Methionine [blood] <=> L-Methionine [cytosol_host]
353. R08283_c_host: H2O [cytosol_host] + NADP+ [cytosol_host] + Aldophosphamide [cytosol_host] <=> Carboxyphosphamide [cytosol_host] + H+ [cytosol_host] + NADPH [cytosol_host]
354. R08237_c_host: 6-Mercaptopurin [cytosol_host] + 5-Phospho-alpha-D-ribose 1-diphosphate [cytosol_host] <=> Pyrophosphate [cytosol_host] + 9-(5-Phospho-1-ribofuranosyl)-6-mercaptopurine [cytosol_host]
355. R03469_c_host: 1-Phosphatidyl-1D-myo-inositol 4-phosphate [cytosol_host] + ATP [cytosol_host] <=> 1-Phosphatidyl-D-myo-inositol 4,5-bisphosphate [cytosol_host] + ADP [cytosol_host]
356. R02568_c_host: D-Fructose 1-phosphate [cytosol_host] <=> Glycerone phosphate [cytosol_host] + D-Glyceraldehyde [cytosol_host]
357. T82: Pyridoxine [blood] <=> Pyridoxine [cytosol_host]
358. R00711_c_host: H2O [cytosol_host] + NADP+ [cytosol_host] + Acetaldehyde [cytosol_host] <=> Acetate [cytosol_host] + H+ [cytosol_host] + NADPH [cytosol_host]
359. R01810_c_host: H2O [cytosol_host] + N-Acetyl-O-acetylneuraminate [cytosol_host] <=> Acetate [cytosol_host] + N-Acetylneuraminate [cytosol_host]
360. T33: Adenosine [blood] <=> Adenosine [cytosol_host]
361. R01067_c_host: (2R)-2-Hydroxy-3-(phosphonooxy)-propanal [cytosol_host] + D-Fructose 6-phosphate [cytosol_host] <=> D-Xylulose 5-phosphate [cytosol_host] + D-Erythrose 4-phosphate [cytosol_host]
362. R02536_c_host: NAD+ [cytosol_host] + H2O [cytosol_host] + Phenylacetaldehyde [cytosol_host] <=> Phenylacetic acid [cytosol_host] + H+ [cytosol_host] + NADH [cytosol_host]
363. R04190_c_host: Protein L-isoaspartate [cytosol_host] + S-Adenosyl-L-methionine [cytosol_host] <=> S-Adenosyl-L-homocysteine [cytosol_host] + Protein L-isoaspartate methyl ester [cytosol_host]
364. R02090_c_host: dGMP [cytosol_host] + ATP [cytosol_host] <=> ADP [cytosol_host] + dGDP [cytosol_host]
365. R02052_c_host: H2O [cytosol_host] + Phosphatidylethanolamine [cytosol_host] <=> Ethanolamine phosphate [cytosol_host] + 1,2-Diacyl-sn-glycerol [cytosol_host]
366. R00827_c_host: Catechol [cytosol_host] + S-Adenosyl-L-methionine [cytosol_host] <=> o-Methoxyphenol [cytosol_host] + S-Adenosyl-L-homocysteine [cytosol_host]
367. R08258_c_host: C16543_c_host [cytosol_host] <=> SN-38 [cytosol_host]
368. R01909_c_host: Pyridoxine [cytosol_host] + ATP [cytosol_host] <=> Pyridoxine phosphate [cytosol_host] + ADP [cytosol_host]
369. T67: Cholesterol [blood] <=> Cholesterol [cytosol_host]
370. R00299_c_host: D-Glucose [cytosol_host] + ATP [cytosol_host] <=> D-Glucose 6-phosphate [cytosol_host] + ADP [cytosol_host]
371. T24: L-Histidine [blood] <=> L-Histidine [cytosol_host]
372. R01140_c_host: dATP [cytosol_host] + D-Fructose [cytosol_host] <=> dADP [cytosol_host] + D-Fructose 6-phosphate [cytosol_host]
373. T46: Sodium [blood] <=> Sodium [cytosol_host]
374. R00720_c_host: ITP [cytosol_host] + H2O [cytosol_host] <=> Pyrophosphate [cytosol_host] + IMP [cytosol_host]
375. R04286_c_host: 2-Amino-4-hydroxy-6-(erythro-1,2,3-trihydroxypropyl)dihydropteridine [cytosol_host] <=> Triphosphate [cytosol_host] + 6-Pyruvoyltetrahydropterin [cytosol_host]
376. R00570_c_host: CDP [cytosol_host] + ATP [cytosol_host] <=> CTP [cytosol_host] + ADP [cytosol_host]
377. R04996_c_host: NAD+ [cytosol_host] + H2O [cytosol_host] + Methylimidazole acetaldehyde [cytosol_host] <=> Methylimidazoleacetic acid [cytosol_host] + H+ [cytosol_host] + NADH [cytosol_host]
378. R04165_c_host: 11-Deoxycorticosterone [cytosol_host] <=> 20-Hydroxy-3-oxopregn-4-en-21-al [cytosol_host]
379. R01787_c_host: NADP+ [cytosol_host] + D-Sorbitol [cytosol_host] <=> D-Glucose [cytosol_host] + H+ [cytosol_host] + NADPH [cytosol_host]
380. R01863_c_host: Orthophosphate [cytosol_host] + Inosine [cytosol_host] <=> alpha-D-Ribose 1-phosphate [cytosol_host] + Hypoxanthine [cytosol_host]
381. R02769_c_host: Orthophosphate [cytosol_host] + N-Acylneuraminate 9-phosphate [cytosol_host] <=> H2O [cytosol_host] + N-Acyl-D-mannosamine 6-phosphate [cytosol_host] + Phosphoenolpyruvate [cytosol_host]
382. R02868_c_host: dATP [cytosol_host] + D-Sorbitol [cytosol_host] <=> dADP [cytosol_host] + Sorbitol 6-phosphate [cytosol_host]
383. R02670_c_host: 4 Oxygen [cytosol_host] + 2 3-Hydroxyanthranilate [cytosol_host] <=> 2 H2O2 [cytosol_host] + Cinnavalininate [cytosol_host] + 2 O2.- [cytosol_host] + 2 H+ [cytosol_host]
384. T87: Ethanolamine [blood] <=> Ethanolamine [cytosol_host]
385. T31: Taurine [blood] <=> Taurine [cytosol_host]
386. R01846_c_host: CTP [cytosol_host] + D-Sedoheptulose 7-phosphate [cytosol_host] <=> CDP [cytosol_host] + D-Sedoheptulose 1,7-bisphosphate [cytosol_host]
387. R02059_c_host: H2O [cytosol_host] + N-Acetyl-D-glucosamine 6-phosphate [cytosol_host] <=> Acetate [cytosol_host] + D-Glucosamine 6-phosphate [cytosol_host]
388. R01931_c_host: Cyanide [cytosol_host] + Thiosulfate [cytosol_host] <=> Thiocyanate [cytosol_host] + Sulfite [cytosol_host]
389. R02089_c_host: Deoxyadenosine [cytosol_host] + ATP [cytosol_host] <=> dAMP [cytosol_host] + ADP [cytosol_host]
390. R08639_c_host: D-Glucose 1-phosphate [cytosol_host] <=> D-Glucose 6-phosphate [cytosol_host]
391. R00499_c_host: H2O [cytosol_host] + S-Succinylglutathione [cytosol_host] <=> Glutathione [cytosol_host] + Succinate [cytosol_host]
392. T55: Sodium [blood] + Cl- [blood] + Potassium [blood] <=> Sodium [cytosol_host] + Cl- [cytosol_host] + Potassium [cytosol_host]
393. R01560_c_host: H2O [cytosol_host] + Adenosine [cytosol_host] <=> NH3 [cytosol_host] + Inosine [cytosol_host]
394. T43: (S)-Lactate [blood] <=> (S)-Lactate [cytosol_host]
395. R00722_c_host: IDP [cytosol_host] + ATP [cytosol_host] <=> ITP [cytosol_host] + ADP [cytosol_host]
396. R01759_c_host: NADP+ [cytosol_host] + L-Arabitol [cytosol_host] <=> L-Arabinose [cytosol_host] + H+ [cytosol_host] + NADPH [cytosol_host]
397. R04435_c_host: Orthophosphate [cytosol_host] + N-Acetylneuraminate 9-phosphate [cytosol_host] <=> H2O [cytosol_host] + Phosphoenolpyruvate [cytosol_host] + N-Acetyl-D-mannosamine 6-phosphate [cytosol_host]
398. R02494_c_host: Orthophosphate [cytosol_host] + Pyridoxamine [cytosol_host] <=> H2O [cytosol_host] + Pyridoxamine phosphate [cytosol_host]
399. R01908_c_host: Oxalyl-CoA [cytosol_host] <=> Formyl-CoA [cytosol_host] + CO2 [cytosol_host]
400. T16: L-Glutamate [blood] <=> L-Glutamate [cytosol_host]
401. Q00003_c_host: 0.101 Linoleoyl-CoA [cytosol_host] + 0.0187 (9Z)-Hexadecenoyl-CoA [cytosol_host] + 0.3115 Palmitoyl-CoA [cytosol_host] + 0.246 Oleoyl-CoA [cytosol_host] + 0.1387 Stearoyl-CoA [cytosol_host] <=> Acyl-CoA [cytosol_host]
402. R02155_c_host: 1H-Imidazole-4-ethanamine [cytosol_host] + S-Adenosyl-L-methionine [cytosol_host] <=> N-Methylhistamine [cytosol_host] + S-Adenosyl-L-homocysteine [cytosol_host]
403. R08231_c_host: 5-FU [cytosol_host] + 5-Phospho-alpha-D-ribose 1-diphosphate [cytosol_host] <=> Pyrophosphate [cytosol_host] + C16634_c_host [cytosol_host]
404. Q00016_c_host: H2O [cytosol_host] + O-1-Alk-1-enyl-2-acyl-sn-glycero-3-phosphoethanolamine [cytosol_host] <=> Fatty acid [cytosol_host] + 1-(1-Alkenyl)-sn-glycero-3-phosphoethanolamine [cytosol_host]
405. T23: L-Leucine [blood] <=> L-Leucine [cytosol_host]
406. T19: L-Tryptophan [blood] <=> L-Tryptophan [cytosol_host]
407. R01421_c_host: H2O [cytosol_host] + Benzoyl phosphate [cytosol_host] <=> Orthophosphate [cytosol_host] + Benzoate [cytosol_host]
408. R01326_c_host: D-Mannose [cytosol_host] + ATP [cytosol_host] <=> D-Mannose 6-phosphate [cytosol_host] + ADP [cytosol_host]
409. R00769_c_host: D-Fructose 6-phosphate [cytosol_host] + UTP [cytosol_host] <=> UDP [cytosol_host] + D-Fructose 1,6-bisphosphate [cytosol_host]
410. R03300_c_host: NAD+ [cytosol_host] + H2O [cytosol_host] + 3,4-Dihydroxyphenylacetaldehyde [cytosol_host] <=> 3,4-Dihydroxyphenylacetate [cytosol_host] + H+ [cytosol_host] + NADH [cytosol_host]
411. R01992_c_host: Homocarnosine [cytosol_host] + H2O [cytosol_host] <=> L-Histidine [cytosol_host] + 4-Aminobutanoate [cytosol_host]
412. R02743_c_host: gamma-L-Glutamyl-L-cysteine [cytosol_host] <=> L-Cysteine [cytosol_host] + 5-Oxoproline [cytosol_host]
413. R00602_c_host: H2O2 [cytosol_host] + Methanol [cytosol_host] <=> 2 H2O [cytosol_host] + Formaldehyde [cytosol_host]
414. R04881_c_host: 3,4-Dihydroxyphenylethyleneglycol [cytosol_host] + S-Adenosyl-L-methionine [cytosol_host] <=> S-Adenosyl-L-homocysteine [cytosol_host] + 3-Methoxy-4-hydroxyphenylethyleneglycol [cytosol_host]
415. R05803_c_host: 1-Phosphatidyl-1D-myo-inositol 5-phosphate [cytosol_host] + ATP [cytosol_host] <=> 1-Phosphatidyl-D-myo-inositol 4,5-bisphosphate [cytosol_host] + ADP [cytosol_host]
416. R05231_c_host: NADP+ [cytosol_host] + 6-Hydroxyhexanoic acid [cytosol_host] <=> Adipate semialdehyde [cytosol_host] + H+ [cytosol_host] + NADPH [cytosol_host]
417. R00119_c_host: H2O [cytosol_host] + NADP+ [cytosol_host] <=> ADPribose 2'-phosphate [cytosol_host] + Nicotinamide [cytosol_host]
418. R00089_c_host: ATP [cytosol_host] <=> Pyrophosphate [cytosol_host] + 3',5'-Cyclic AMP [cytosol_host]
419. R02147_c_host: Orthophosphate [cytosol_host] + Guanosine [cytosol_host] <=> Guanine [cytosol_host] + alpha-D-Ribose 1-phosphate [cytosol_host]
420. T76: Octadecanoic acid [blood] <=> Octadecanoic acid [cytosol_host]
421. R00173_c_host: Pyridoxal phosphate [cytosol_host] + H2O [cytosol_host] <=> Orthophosphate [cytosol_host] + Pyridoxal [cytosol_host]
422. R04141_c_host: H2O [cytosol_host] + 4-Methylumbelliferyl acetate [cytosol_host] <=> 4-Methylumbelliferone [cytosol_host] + Acetate [cytosol_host]
423. R04506_c_host: 3alpha,7alpha-Dihydroxy-5beta-cholestan-26-al [cytosol_host] + NAD+ [cytosol_host] + H2O [cytosol_host] <=> 3alpha,7alpha-Dihydroxy-5beta-cholestanate [cytosol_host] + H+ [cytosol_host] + NADH [cytosol_host]
424. R08282_c_host: NAD+ [cytosol_host] + H2O [cytosol_host] + Aldophosphamide [cytosol_host] <=> Carboxyphosphamide [cytosol_host] + H+ [cytosol_host] + NADH [cytosol_host]
425. R00772_c_host: D-Mannose 6-phosphate [cytosol_host] <=> D-Fructose 6-phosphate [cytosol_host]
426. R03869_c_host: NAD+ [cytosol_host] + H2O [cytosol_host] + 2-Methyl-3-oxopropanoate [cytosol_host] <=> Methylmalonate [cytosol_host] + H+ [cytosol_host] + NADH [cytosol_host]
427. T6: Xylitol [blood] <=> Xylitol [cytosol_host]
428. R01528_c_host: NADP+ [cytosol_host] + 6-Phospho-D-gluconate [cytosol_host] <=> D-Ribulose 5-phosphate [cytosol_host] + CO2 [cytosol_host] + H+ [cytosol_host] + NADPH [cytosol_host]
429. T72: Dodecanoic acid [blood] <=> Dodecanoic acid [cytosol_host]
430. R01201_c_host: N-Acetyl-D-glucosamine [cytosol_host] + ATP [cytosol_host] <=> N-Acetyl-D-glucosamine 6-phosphate [cytosol_host] + ADP [cytosol_host]
431. R05908_c_host: G00023_c_host [cytosol_host] + UDP-D-galactose [cytosol_host] <=> UDP [cytosol_host] + G00024_c_host [cytosol_host]
432. T81: L-Ornithine [blood] <=> L-Ornithine [cytosol_host]
433. T45: Pantothenate [blood] <=> Pantothenate [cytosol_host]
434. R00894_c_host: L-Glutamate [cytosol_host] + L-Cysteine [cytosol_host] + ATP [cytosol_host] <=> Orthophosphate [cytosol_host] + gamma-L-Glutamyl-L-cysteine [cytosol_host] + ADP [cytosol_host]
435. R05286_c_host: NAD+ [cytosol_host] + H2O [cytosol_host] + Chloroacetaldehyde [cytosol_host] <=> Chloroacetic acid [cytosol_host] + H+ [cytosol_host] + NADH [cytosol_host]
436. R00573_c_host: H2O [cytosol_host] + L-Glutamine [cytosol_host] + UTP [cytosol_host] + ATP [cytosol_host] <=> L-Glutamate [cytosol_host] + Orthophosphate [cytosol_host] + CTP [cytosol_host] + ADP [cytosol_host]
437. R00275_c_host: 2 O2.- [cytosol_host] + 2 H+ [cytosol_host] <=> Oxygen [cytosol_host] + H2O2 [cytosol_host]
438. R04882_c_host: NAD+ [cytosol_host] + H2O [cytosol_host] + 3,4-Dihydroxymandelaldehyde [cytosol_host] <=> 3,4-Dihydroxymandelate [cytosol_host] + H+ [cytosol_host] + NADH [cytosol_host]